MLX (Homo sapiens): relations recorded in Comparative Toxicogenomics Database

MLX is affected by 17beta-estradiol [PMID 31614463]; 2-palmitoylglycerol [PMID 37199045]; FR900359 [PMID 37730182]; Lactic Acid [PMID 30851411]; aflatoxin B1 [PMID 27153756]; aristolochic acid A [PMID 33212167]; benzo[a]pyrene [PMID 27901495]; benzo[a]pyrene diol epoxide I [PMID 19150397]; copper(II) sulfate [PMID 19549813]; cyclosporin A [PMID 25562108]; doxorubicin [PMID 29803840]; ethyl methanesulfonate [PMID 23649840]; formaldehyde [PMID 23649840]; methotrexate [PMID 24449571]; methyl methanesulfonate [PMID 23649840]; ozone [PMID 35430440]; paracetamol [PMID 29067470, 33387578]; sodium arsenite [PMID 25493608].